2-(1-(3-dimethylaminopropyl)-5-methoxyindol-3-yl)-3-(1H-indol-3-yl)maleimide
Apostichopus japonicus, Comparative Toxicogenomics Database, MeSH C465664

Interactions in context:
- 2-(1-(3-dimethylaminopropyl)-5-methoxyindol-3-yl)-3-(1H-indol-3-yl)maleimide inhibits the reaction [[Estradiol results in increased activity of GPER1 protein] which results in increased phosphorylation of MAPK1 protein] (PMID 37372083)
- 2-(1-(3-dimethylaminopropyl)-5-methoxyindol-3-yl)-3-(1H-indol-3-yl)maleimide inhibits the reaction [[Estradiol results in increased activity of GPER1 protein] which results in increased phosphorylation of MAPK3 protein] (PMID 37372083)
